2,5,2',5'-tetrachlorobiphenyl
Gymnogyps californianus, Comparative Toxicogenomics Database, MeSH C009407

2,5,2',5'-tetrachlorobiphenyl results in increased expression of mRNA:
- ESR2 (PMID 26372180)
